Regulon: ace2 regulon
Species: Schizosaccharomyces pombe
Database: Gene Ontology annotations (PomBase)
Regulator gene: SPAC6G10.12c, DNA-binding transcription factor Ace2

Activated targets (8):
- mid2 (SPAPYUG7.03c), septin ring organizing protein: target of RNA polymerase II cis-regulatory region sequence-specific DNA binding, high-throughput direct assay, PMID 40015273; target of DNA-binding transcription activator activity, RNA polymerase II-specific, mutant phenotype, PMID 15689498
- adg3 (SPCC18.01c), beta-glucosidase Adg3: target of RNA polymerase II cis-regulatory region sequence-specific DNA binding, high-throughput direct assay, PMID 40015273; target of DNA-binding transcription activator activity, RNA polymerase II-specific, mutant phenotype, PMID 15689498
- agn1 (SPAC14C4.09), cell wall glucan endo-1,3-alpha-glucosidase Agn1: target of DNA-binding transcription activator activity, RNA polymerase II-specific, mutant phenotype, PMID 15689498
- adg2 (SPAC19G12.16c), protein adg2: target of DNA-binding transcription activator activity, RNA polymerase II-specific, mutant phenotype, PMID 15689498
- eng1 (SPAC821.09), cell septum surface endo-1,3-beta-glucanase Eng1: target of DNA-binding transcription activator activity, RNA polymerase II-specific, mutant phenotype, PMID 15689498
- adg1 (SPAPJ760.03c), protein adg1: target of DNA-binding transcription activator activity, RNA polymerase II-specific, mutant phenotype, PMID 15689498
- cfh4 (SPBC3E7.12c), chitin synthase regulatory factor: target of DNA-binding transcription activator activity, RNA polymerase II-specific, mutant phenotype, PMID 15689498
- rgf3 (SPCC645.06c), RhoGEF for Rho1, Rgf3: target of DNA-binding transcription activator activity, RNA polymerase II-specific, mutant phenotype, PMID 16291723

Targets with no stated sign (4):
- gta2 (SPAC343.13), glutamyl-tRNA amidotransferase beta subunit Gta2: target of RNA polymerase II cis-regulatory region sequence-specific DNA binding, high-throughput direct assay, PMID 40015273
- SPOM_SPAC343.20 (SPAC343.20), uncharacterized protein: target of RNA polymerase II cis-regulatory region sequence-specific DNA binding, high-throughput direct assay, PMID 40015273
- wss2 (SPCC1442.07c), ubiquitin/metalloprotease fusion protein: target of RNA polymerase II cis-regulatory region sequence-specific DNA binding, high-throughput direct assay, PMID 40015273
- SPOM_SPNCRNA.1246 (SPNCRNA.1246), ncRNA: target of RNA polymerase II cis-regulatory region sequence-specific DNA binding, high-throughput direct assay, PMID 40015273
